pathway: Phosphorus Metabolism

ModelSEED model template for fungi. Each reaction is followed by the functional roles that bring it into a model.

H2O + Glycerone-phosphate => Phosphate + Glycerone (rxn00743; conditional)
  requires: Alkaline phosphatase (EC 3.1.3.1)
H2O [inside] + ATP [inside] + Phosphate [outside] => ADP [inside] + 2 Phosphate [inside] + H+ [inside] (rxn05145; conditional)
  requires: Phosphate transport system permease protein PstC (TC 3.A.1.7.1) AND Phosphate transport ATP-binding protein PstB (TC 3.A.1.7.1) AND Phosphate transport system permease protein PstA (TC 3.A.1.7.1) AND Phosphate ABC transporter, periplasmic phosphate-binding protein PstS (TC 3.A.1.7.1)
Phosphate [inside] + H+ [inside] => Phosphate [outside] + H+ [outside] (rxn05312; conditional)
  requires: Probable low-affinity inorganic phosphate transporter OR Low-affinity inorganic phosphate transporter
PPi [inside] + H+ [inside] => PPi [outside] + H+ [outside] (rxn11268; conditional)
  requires: Probable low-affinity inorganic phosphate transporter OR Low-affinity inorganic phosphate transporter